Bcar3 (MGI:MGI:1352501)
GO-CAM causal activity model. Organism: Mus musculus.

Annotated activities:
- Bcar3 acts causally upstream of or within positive regulation of peptidyl-serine phosphorylation (occurs in lens epithelium) [PMID 19365570]
- Bcar3 acts causally upstream of or within lens morphogenesis in camera-type eye [PMID 19365570]